MNXR201020: reaction in the MetaNetX namespace

Reaction: S-adenosyl-L-homocysteine + H(+) + 4-dimethylamino-L-phenylalanine = 4-methylamino-L-phenylalanine + S-adenosyl-L-methionine
Mass and charge balanced.

The same reaction in each source database:
- Rhea 67964: 4-methylamino-L-phenylalanine + S-adenosyl-L-methionine = 4-dimethylamino-L-phenylalanine + S-adenosyl-L-homocysteine + H(+)
